# Metrn
Organism: Mus musculus
Protein name: Meteorin

Receptors in cell-cell communication lists:
- NONE: listed by Yuzwa 2016